MNXR109610: proclavaminate,2-oxoglutarate:oxygen oxidoreductase (cyclyzing)

Reaction: 2-oxoglutarate (MNXM1368744) + proclavaminate (MNXM1852) + O2 (MNXM735438) = CO2 (MNXM13) + dihydroclavaminate (MNXM1739) + succinate (MNXM25) + H2O (WATER)
Mass and charge balanced.
EC numbers: 1.14.11.21 (clavaminate synthase)

The same reaction in each source database:
- KEGG R05468 (proclavaminate,2-oxoglutarate:oxygen oxidoreductase (cyclyzing)): Proclavaminic acid + Oxygen + 2-Oxoglutarate <=> Dihydroclavaminic acid + CO2 + Succinate + H2O
- MetaCyc RXN-6266: proclavaminate + 2-oxoglutarate + dioxygen => dihydroclavaminate + CO2 + H2O + succinate
- Rhea 12773: proclavaminate + 2-oxoglutarate + O2 = dihydroclavaminate + succinate + CO2 + H2O
- ModelSEED rxn03765 (proclavaminate,2-oxoglutarate:oxygen oxidoreductase (cyclyzing); R05468; clavaminate synthase; clavaminate synthase 2; clavaminic acid synthase; deoxyamidinoproclavaminate,2-oxoglutarate:oxygen oxidoreductase (3-hydroxylating)): O2 + 2-Oxoglutarate + Proclavaminate = H2O + CO2 + Succinate + Dihydroclavaminate
